6-deoxy-6-sulfo-D-galactonate hydro-lyase (2-dehydro-3,6-dideoxy-6-sulfo-D-galactonate forming)
KEGG reaction R13607

Equation:
6-Deoxy-6-sulfo-D-galactonate <=> 2-Dehydro-3,6-dideoxy-6-sulfo-D-galactonate + H2O

Enzymes:
6-deoxy-6-sulfo-D-galactonate dehydratase (EC 4.2.1.185)

Orthologs:
6-deoxy-6-sulfo-D-galactonate dehydratase (sfcF, K28732)
